Text mining of the figure suggests these Homo sapiens genes: NLRP3, TXNIP, GSDMD
Text mining of the figure suggests these Mus musculus genes: Nlrp3, Txnip, Gsdmd

Caption: An overview of the mechanisms whereby miR-200a-3p targets the TXNIP/NLRP3 signaling pathway to modulate cardiomyocyte pyroptosis. CME, coronary microembolization.
Paper: miR-200a-3p Attenuates Coronary Microembolization-Induced Myocardial Injury in Rats by Inhibiting TXNIP/NLRP3-Mediated Cardiomyocyte Pyroptosis. Zhi-Qing Chen, et al. Front Cardiovasc Med. 2021;8:693257. PMC8374895, F9
Pathway figure: miR-200a-3p Attenuates Coronary Microembolization-Induced Myocardial Injury in Rats by Inhibiting TXNIP/NLRP3-Mediated Cardiomyocyte Pyroptosis
